2-(1-carboxy-2-(3-(3,5-dichlorobenzyl)-3H-imidazol-4-yl)ethylamino)-4-methylpentanoic acid
Rattus norvegicus, Comparative Toxicogenomics Database, MeSH C486469

Interactions in context:
- 2-(1-carboxy-2-(3-(3,5-dichlorobenzyl)-3H-imidazol-4-yl)ethylamino)-4-methylpentanoic acid inhibits the reaction [ACE2 protein inhibits the reaction [Lipopolysaccharides results in decreased expression of NFKBIA protein]] (PMID 27302421)
- 2-(1-carboxy-2-(3-(3,5-dichlorobenzyl)-3H-imidazol-4-yl)ethylamino)-4-methylpentanoic acid inhibits the reaction [ACE2 protein inhibits the reaction [Lipopolysaccharides results in increased expression of AGT protein]] (PMID 27302421)
- 2-(1-carboxy-2-(3-(3,5-dichlorobenzyl)-3H-imidazol-4-yl)ethylamino)-4-methylpentanoic acid inhibits the reaction [ACE2 protein inhibits the reaction [Lipopolysaccharides results in increased expression of IL1B protein]] (PMID 27302421)
- 2-(1-carboxy-2-(3-(3,5-dichlorobenzyl)-3H-imidazol-4-yl)ethylamino)-4-methylpentanoic acid inhibits the reaction [ACE2 protein inhibits the reaction [Lipopolysaccharides results in increased expression of IL6 protein]] (PMID 27302421)
- 2-(1-carboxy-2-(3-(3,5-dichlorobenzyl)-3H-imidazol-4-yl)ethylamino)-4-methylpentanoic acid inhibits the reaction [ACE2 protein inhibits the reaction [Lipopolysaccharides results in increased expression of TNF protein]] (PMID 27302421)
- 2-(1-carboxy-2-(3-(3,5-dichlorobenzyl)-3H-imidazol-4-yl)ethylamino)-4-methylpentanoic acid inhibits the reaction [ACE2 protein inhibits the reaction [Lipopolysaccharides results in increased phosphorylation of NFKB1 protein]] (PMID 27302421)
- 2-(1-carboxy-2-(3-(3,5-dichlorobenzyl)-3H-imidazol-4-yl)ethylamino)-4-methylpentanoic acid inhibits the reaction [ACE2 protein inhibits the reaction [Lipopolysaccharides results in increased phosphorylation of RELA protein]] (PMID 27302421)
- 2-(1-carboxy-2-(3-(3,5-dichlorobenzyl)-3H-imidazol-4-yl)ethylamino)-4-methylpentanoic acid inhibits the reaction [ACE2 protein promotes the reaction [Lipopolysaccharides results in increased expression of AGT protein alternative form]] (PMID 27302421)
- 2-(1-carboxy-2-(3-(3,5-dichlorobenzyl)-3H-imidazol-4-yl)ethylamino)-4-methylpentanoic acid inhibits the reaction [ACE2 protein promotes the reaction [Lipopolysaccharides results in increased expression of IL10 protein]] (PMID 27302421)
- 2-(1-carboxy-2-(3-(3,5-dichlorobenzyl)-3H-imidazol-4-yl)ethylamino)-4-methylpentanoic acid inhibits the reaction [ACE2 protein promotes the reaction [Lipopolysaccharides results in increased expression of MAS1 mRNA]] (PMID 27302421)
- 2-(1-carboxy-2-(3-(3,5-dichlorobenzyl)-3H-imidazol-4-yl)ethylamino)-4-methylpentanoic acid inhibits the reaction [ACE2 protein results in decreased susceptibility to Lipopolysaccharides] (PMID 27302421)
- 2-(2-amino-3-methoxyphenyl)-4H-1-benzopyran-4-one inhibits the reaction [2-(1-carboxy-2-(3-(3,5-dichlorobenzyl)-3H-imidazol-4-yl)ethylamino)-4-methylpentanoic acid inhibits the reaction [ACE2 protein inhibits the reaction [Lipopolysaccharides results in increased expression of IL1B protein]]] (PMID 27302421)
- 2-(2-amino-3-methoxyphenyl)-4H-1-benzopyran-4-one inhibits the reaction [2-(1-carboxy-2-(3-(3,5-dichlorobenzyl)-3H-imidazol-4-yl)ethylamino)-4-methylpentanoic acid inhibits the reaction [ACE2 protein inhibits the reaction [Lipopolysaccharides results in increased expression of TNF protein]]] (PMID 27302421)
- pyrazolanthrone inhibits the reaction [2-(1-carboxy-2-(3-(3,5-dichlorobenzyl)-3H-imidazol-4-yl)ethylamino)-4-methylpentanoic acid inhibits the reaction [ACE2 protein inhibits the reaction [Lipopolysaccharides results in increased expression of IL1B protein]]] (PMID 27302421)
- pyrazolanthrone inhibits the reaction [2-(1-carboxy-2-(3-(3,5-dichlorobenzyl)-3H-imidazol-4-yl)ethylamino)-4-methylpentanoic acid inhibits the reaction [ACE2 protein inhibits the reaction [Lipopolysaccharides results in increased expression of TNF protein]]] (PMID 27302421)
- SB 203580 inhibits the reaction [2-(1-carboxy-2-(3-(3,5-dichlorobenzyl)-3H-imidazol-4-yl)ethylamino)-4-methylpentanoic acid inhibits the reaction [ACE2 protein inhibits the reaction [Lipopolysaccharides results in increased expression of IL1B protein]]] (PMID 27302421)
- SB 203580 inhibits the reaction [2-(1-carboxy-2-(3-(3,5-dichlorobenzyl)-3H-imidazol-4-yl)ethylamino)-4-methylpentanoic acid inhibits the reaction [ACE2 protein inhibits the reaction [Lipopolysaccharides results in increased expression of TNF protein]]] (PMID 27302421)
- 2-(1-carboxy-2-(3-(3,5-dichlorobenzyl)-3H-imidazol-4-yl)ethylamino)-4-methylpentanoic acid inhibits the reaction [Lipopolysaccharides results in increased phosphorylation of MAPK1 protein] (PMID 27302421)
- 2-(1-carboxy-2-(3-(3,5-dichlorobenzyl)-3H-imidazol-4-yl)ethylamino)-4-methylpentanoic acid inhibits the reaction [Lipopolysaccharides results in increased phosphorylation of MAPK3 protein] (PMID 27302421)

Effects on cell and tissue processes:
- 2-(1-carboxy-2-(3-(3,5-dichlorobenzyl)-3H-imidazol-4-yl)ethylamino)-4-methylpentanoic acid inhibits the reaction [ACE2 protein inhibits the reaction [Lipopolysaccharides results in increased inflammatory response]], in Lung (PMID 27302421)
